Sodium alginate (JAN/NF)
KEGG drug D03336
Also called: Ascophyllum; Arcrane (TN)

Efficacy:
Anti-ulcerative, Hemostatic (local), Pharmaceutic aid (suspending)

Class:
Gastrointestinal agent
DG01975  Agents for peptic ulcer
DG02008  Gastric mucosal protectant

Classification:
Anatomical Therapeutic Chemical (ATC) classification > A ALIMENTARY TRACT AND METABOLISM > A02 DRUGS FOR ACID RELATED DISORDERS > A02B DRUGS FOR PEPTIC ULCER AND GASTRO-OESOPHAGEAL REFLUX DISEASE (GORD) > A02BX Other drugs for peptic ulcer and gastro-oesophageal reflux disease (GORD) > A02BX13 Alginic acid
Therapeutic category of drugs in Japan > 2  Agents affecting individual organs > 23  Digestive organ agents > 232  Peptic ulcer agents > 2329  Others
Therapeutic category of drugs in Japan > 3  Agents affecting metabolism > 33  Blood and body fluid agents > 332  Hemostatics > 3326  Alginic acids
Drug groups > Gastrointestinal agent > DG01975  Agents for peptic ulcer > DG02008  Gastric mucosal protectant > DG00028  Alginic acid

Comment:
Therapeutic category: 2329 3326
ATC code: A02BX13
Chemical structure group: DG00028
Product (DG00028): D03336<JP>

Cross-references:
CAS: 9005-38-3
PubChem: 17397486
NIKKAJI: J1.310B
